3-Chlorobenzoate Degradation (MetaCyc pathway class)

ModelSEED biochemistry holds 13 reactions in this class.

Broader classes: Chlorobenzoate Degradation; Chloroaromatic Compound Degradation; Chlorinated Compound Degradation; Aromatic Compound Degradation; Degradation/Utilization/Assimilation

Pathways whose reactions all fall in this class (3):
- 3-chlorobenzoate degradation I (via chlorocatechol) (4 reactions)
- 3-chlorobenzoate degradation II (via protocatechuate) (7 reactions)
- 3-chlorobenzoate degradation III (via gentisate) (2 reactions)